Pathway figure: Cholesterol metabolism and key oncogenic pathways related to cancer development
Paper: The Pivotal Role of the Dysregulation of Cholesterol Homeostasis in Cancer: Implications for Therapeutic Targets. Etienne Ho Kit Mok, et al. Cancers (Basel). 2020 Jun;12(6):1410. PMC7352357, F1
Text mining of the figure suggests these Homo sapiens genes: HMGCR, SQLE, TP53, LDLR, PTEN, SMO, GLI1, ACAT1, PCSK9, STAT3, INSIG1, NLRP3, SCAP

Caption: Cholesterol metabolism and key oncogenic pathways related to cancer development. (a) Cholesterol de novo biosynthesis. Starting from three molecules of acetyl-coenzyme A (CoA), cholesterol is synthesized in more than 20 enzymatic steps, whereas 3-hydroxy-3-methylglutaryl-CoA reductase (HMGCR) and squalene epoxidase (SQLE) act as rate-limiting enzymes. (b) Systematic diagram showing the cholesterol metabolism in relation to key oncogenic molecular pathways. Sterol-regulatory element binding protein 2 (SREBP2) regulates the transcriptional activity of cholesterol biosynthesis genes, low density lipoprotein receptor (LDLR)-mediated cholesterol influx, and Nod-like receptor protein 3 (NLRP3) inflammasome-associated inflammation. Embedded in SREBP2 gene, microRNA (miRNA)-33 can positively regulate SREBP2 expression. The over-activated cholesterol biosynthesis contributes to uncontrolled cell growth. Overexpressed proprotein-convertase-subtilisin-kexin type-9 (PCSK9) facilities the lysosomal degradation of LDLR, induces hypercholesterolemia, and eventually leads to the development of hepatocellular carcinoma. Excess cholesterol is exported via ATP-binding cassette (ABC) subfamily A member 1 (ABCA1) under liver X receptor (LXR) activation. However, in cancercells, ABCA1 is prohibited by the phosphoinositide 3-kinase (PI3K)/protein kinase B (Akt)/mammalian target of rapamycin complex 1 (mTORC1) pathway. The overall retention of intracellular cholesterol facilitates acyl-CoA:cholesteryl acyltransferase 1 (ACAT1), converting cholesterol into cholesteryl esters, leading to the development of different types of cancer. ABCA1 can also be inhibited by miRNA-27 and miRNA-183. TP53-mediated SREBP2 activation increases the production of farnesyl pyrophosphate (FPP) and geranylgeranyl pyrophosphate (GGPP) in the mevalonate pathway, resulting in prenylation of small Ras family GTPases and their downstream effectors. An increased SQLE level under high nuclear SREBP2 (nSREBP2) induction inhibits phosphatase and tensin homolog (PTEN) activity and sequentially allows the PI3K/Akt/mTORC1 signaling cascade. Lastly, cholesterol or its oxidative derivatives activate Smoothened receptor (SMO) in the sonic hedgehog (SHH) pathway. The overall alterations in these pathways increase the proliferation rate and the migration and invasion capacities, allow cell survival, and induce tumor formation.
